Reaction: 7 NADH (MNXM10) + 8 acetyl-CoA (MNXM1104266) + 6 FADH2 (MNXM1105762) + diphosphate (MNXM11) + AMP (MNXM728294) = 6 FAD (MNXM1364149) + ATP (MNXM3) + 8 CoA (MNXM727276) + 7 NAD(+) (MNXM8) + hexadecenoate (MNXM900) + 7 H2O (WATER)
Not balanced or not checked.
Compounds:
- NADH (MNXM10; chebi:57945), C21H27N7O14P2, charge -2, SMILES NC(=O)C1=CN([C@@H]2O[C@H](COP(=O)([O-])OP(=O)([O-])OC[C@H]3O[C@@H](N4C=NC5=C4N=CN=C5N)[C@H](O)[C@@H]3O)[C@@H](O)[C@H]2O)C=CC1
- acetyl-CoA (MNXM1104266; chebi:57288), C23H34N7O17P3S, charge -4, SMILES CC(=O)SCCNC(=O)CCNC(=O)[C@H](O)C(C)(C)COP(=O)([O-])OP(=O)([O-])OC[C@H]1O[C@@H](N2C=NC3=C2N=CN=C3N)[C@H](O)[C@@H]1OP(=O)([O-])[O-]
- FADH2 (MNXM1105762; chebi:58307), C27H33N9O15P2, charge -2, SMILES CC1=CC2=C(C=C1C)N(C[C@H](O)[C@H](O)[C@H](O)COP(=O)([O-])OP(=O)([O-])OC[C@H]1O[C@@H](N3C=NC4=C3N=CN=C4N)[C@H](O)[C@@H]1O)C1=C(N2)C(=O)NC(=O)N1
- diphosphate (MNXM11; chebi:33019), HO7P2, charge -3, SMILES [H]OP(=O)([O-])OP(=O)([O-])[O-]
- AMP (MNXM728294; chebi:456215), C10H12N5O7P, charge -2, SMILES NC1=NC=NC2=C1N=CN2[C@@H]1O[C@H](COP(=O)([O-])[O-])[C@@H](O)[C@H]1O
- FAD (MNXM1364149; chebi:57692), C27H33N9O15P2, charge 0, SMILES CC1=CC2=C(C=C1C)N(C[C@H](O)[C@H](O)[C@H](O)COP(=O)(O)OP(=O)(O)OC[C@H]1O[C@@H](N3C=NC4=C3N=CN=C4N)[C@H](O)[C@@H]1O)C1=NC(=O)NC(=O)C1=N2
- ATP (MNXM3; chebi:30616), C10H12N5O13P3, charge -4, SMILES NC1=NC=NC2=C1N=CN2[C@@H]1O[C@H](COP(=O)([O-])OP(=O)([O-])OP(=O)([O-])[O-])[C@@H](O)[C@H]1O
- CoA (MNXM727276; chebi:57287), C21H32N7O16P3S, charge -4, SMILES CC(C)(COP(=O)([O-])OP(=O)([O-])OC[C@H]1O[C@@H](N2C=NC3=C2N=CN=C3N)[C@H](O)[C@@H]1OP(=O)([O-])[O-])[C@@H](O)C(=O)NCCC(=O)NCCS
- NAD(+) (MNXM8; chebi:57540), C21H26N7O14P2, charge -1, SMILES NC(=O)C1=CC=C[N+]([C@@H]2O[C@H](COP(=O)([O-])OP(=O)([O-])OC[C@H]3O[C@@H](N4C=NC5=C4N=CN=C5N)[C@H](O)[C@@H]3O)[C@@H](O)[C@H]2O)=C1
- hexadecenoate (MNXM900; seedM:cpd15237)
- H2O (WATER; mnx:WATER), H2O, charge 0, SMILES [H]O[H]

The same reaction in each source database:
- ModelSEED: 7 H2O + ATP + 7 NAD + 8 CoA + 6 FAD + hexadecenoate = 7 NADH + PPi + AMP + 8 Acetyl-CoA + 8 H+ + 6 FADH2

Names: Fatty acid oxidation (n-C16:1); FAO11

Source identifiers: ModelSEED rxn10663
MetaNetX MNXR136380
